Malonyl-CoA biosynthesis in Vibrio campbellii (strain ATCC BAA-1116)

Class: Lipid metabolism

Sub-pathway: malonyl-CoA from acetyl-CoA
Step 1 of 1: Acetyl-coenzyme A carboxylase carboxyl transferase subunit alpha, gene accA (VIBHAR_03221), UniProt A7MXZ9, EC 2.1.3.15
  N(6)-carboxybiotinyl-L-lysyl-[protein] + acetyl-CoA = N(6)-biotinyl-L-lysyl-[protein] + malonyl-CoA [RHEA:54728]
  Location: Cytoplasm
  Evidence for the pathway: by sequence model
Step 1 of 1: Acetyl-coenzyme A carboxylase carboxyl transferase subunit beta 1, gene accD1 (VIBHAR_03100), UniProt A7MS74, EC 2.1.3.15
  N(6)-carboxybiotinyl-L-lysyl-[protein] + acetyl-CoA = N(6)-biotinyl-L-lysyl-[protein] + malonyl-CoA [RHEA:54728]
  Cofactors: Zn(2+)
  Location: Cytoplasm
  Evidence for the pathway: by sequence model
Step 1 of 1: Acetyl-coenzyme A carboxylase carboxyl transferase subunit beta 2, gene accD2 (VIBHAR_06018), UniProt A7N581, EC 2.1.3.15
  N(6)-carboxybiotinyl-L-lysyl-[protein] + acetyl-CoA = N(6)-biotinyl-L-lysyl-[protein] + malonyl-CoA [RHEA:54728]
  Cofactors: Zn(2+)
  Location: Cytoplasm
  Function: Component of the acetyl coenzyme A carboxylase (ACC) complex. Biotin carboxylase (BC) catalyzes the carboxylation of biotin on its carrier protein (BCCP) and then the CO(2) group is transferred by the transcarboxylase to acetyl-CoA to form malonyl-CoA.
  Evidence for the pathway: by sequence model
